MNXR148844: lactosylceramide alpha-2,3-sialyltransferase

Reaction: CMP (MNXM1103302) + GM2 (MNXM727117) = CMP-N-acetylneuraminate (MNXM728327) + GA2 (MNXM730802)
Not balanced or not checked.
Compounds:
- CMP (MNXM1103302; chebi:60377), C9H12N3O8P, charge -2, SMILES NC1=NC(=O)N([C@@H]2O[C@H](COP(=O)([O-])[O-])[C@@H](O)[C@H]2O)C=C1
- GM2 (MNXM727117; keggG:G00109)
- CMP-N-acetylneuraminate (MNXM728327; keggG:G10616)
- GA2 (MNXM730802; keggG:G00123)
EC numbers: 2.4.3.9 (lactosylceramide alpha-2,3-sialyltransferase)

The same reaction in each source database:
- KEGG R06007: CMP-N-acetylneuraminate + GA2 <=> CMP + GM2
